Ligand: tildrakizumab
Type: antibody, approved drug

Targets:
- IL-23A (antibody, binding, selective; pKd 9.5; human; PMID 34460338)
- IL-23A (antibody, binding, selective; pKd 9.5; human)